Reaction: CTP (MNXM1103718) + N-MocA-C-MobA (MNXM1137203) = Enzyme-ligand complex (MNXM162296)
Not balanced or not checked.

The same reaction in each source database:
- SABIO-RK: CTP + N-MocA-C-MobA = Enzyme-ligand complex

Names: molybdenum cofactor cytidylyltransferase
EC numbers: 2.7.7.76 (molybdenum cofactor cytidylyltransferase)
Source identifiers: SABIO-RK 15327
MetaNetX MNXR194787
